MNXR113193: (2E,6E)-farnesyl-diphosphate diphosphate-lyase (10-epi-gamma-eudesmol-forming)

Reaction: diphosphate (MNXM11) + 10-epi-gamma-eudesmol (MNXM4947) = (2E,6E)-farnesyl diphosphate (MNXM1363833) + H2O (WATER)
Mass and charge balanced.
Compounds:
- diphosphate (MNXM11; chebi:33019), HO7P2, charge -3, SMILES [H]OP(=O)([O-])OP(=O)([O-])[O-]
- 10-epi-gamma-eudesmol (MNXM4947; chebi:62514), C15H26O, charge 0, SMILES CC1=C2C[C@H](C(C)(C)O)CC[C@]2(C)CCC1
- (2E,6E)-farnesyl diphosphate (MNXM1363833; chebi:175763), C15H25O7P2, charge -3, SMILES CC(C)=CCC/C(C)=C/CC/C(C)=C/COP(=O)([O-])OP(=O)([O-])[O-]
- H2O (WATER; mnx:WATER), H2O, charge 0, SMILES [H]O[H]
EC numbers: 4.2.3.84 (10-epi-gamma-eudesmol synthase)

The same reaction in each source database:
- KEGG R09789 ((2E,6E)-farnesyl-diphosphate diphosphate-lyase (10-epi-gamma-eudesmol-forming)): trans,trans-Farnesyl diphosphate + H2O <=> 10-epi-gamma-Eudesmol + Diphosphate
- MetaCyc RXN-10637: (2E,6E)-farnesyl diphosphate + H2O => diphosphate + 10-epi-gamma-eudesmol
- Rhea 30947: (2E,6E)-farnesyl diphosphate + H2O = 10-epi-gamma-eudesmol + diphosphate
- ModelSEED rxn16631 ((2E,6E)-farnesyl-diphosphate diphosphate-lyase (10-epi-gamma-eudesmol-forming); 10-epi-gamma-eudesmol synthase; R09789): H2O + Farnesyldiphosphate = PPi + H+ + 10-epi-gamma-Eudesmol
